Target: ZNF511
Organism: Homo sapiens
Identifier: Q8NB15
Protein name: Zinc finger protein 511

Regulation collected from pathway and interaction resources:
1. BIRC6+RPS27A complex activates ZNF511 [SIGNOR; PMID 34199813]
2. BIRC6+UBA52 complex activates ZNF511 [SIGNOR; PMID 34199813]
3. BIRC6+UBB complex activates ZNF511 [SIGNOR; PMID 34199813]
4. BIRC6+UBC complex activates ZNF511 [SIGNOR; PMID 34199813]
5. RPS27A+UBE2A complex activates ZNF511 [SIGNOR; PMID 34199813]
6. RPS27A+UBE2B complex activates ZNF511 [SIGNOR; PMID 34199813]
7. RPS27A+UBE2C complex activates ZNF511 [SIGNOR; PMID 34199813]
8. RPS27A+UBE2D1 complex activates ZNF511 [SIGNOR; PMID 34199813]
9. RPS27A+UBE2D2 complex activates ZNF511 [SIGNOR; PMID 34199813]
10. RPS27A+UBE2D3 complex activates ZNF511 [SIGNOR; PMID 34199813]
11. RPS27A+UBE2D4 complex activates ZNF511 [SIGNOR; PMID 34199813]
12. RPS27A+UBE2E1 complex activates ZNF511 [SIGNOR; PMID 34199813]
13. RPS27A+UBE2E2 complex activates ZNF511 [SIGNOR; PMID 34199813]
14. RPS27A+UBE2E3 complex activates ZNF511 [SIGNOR; PMID 34199813]
15. RPS27A+UBE2G1 complex activates ZNF511 [SIGNOR; PMID 34199813]
16. RPS27A+UBE2G2 complex activates ZNF511 [SIGNOR; PMID 34199813]
17. RPS27A+UBE2H complex activates ZNF511 [SIGNOR; PMID 34199813]
18. RPS27A+UBE2I complex activates ZNF511 [SIGNOR; PMID 34199813]
19. RPS27A+UBE2J1 complex activates ZNF511 [SIGNOR; PMID 34199813]
20. RPS27A+UBE2J2 complex activates ZNF511 [SIGNOR; PMID 34199813]
21. RPS27A+UBE2K complex activates ZNF511 [SIGNOR; PMID 34199813]
22. RPS27A+UBE2L3 complex activates ZNF511 [SIGNOR; PMID 34199813]
23. RPS27A+UBE2L5 complex activates ZNF511 [SIGNOR; PMID 34199813]
24. RPS27A+UBE2L6 complex activates ZNF511 [SIGNOR; PMID 34199813]
25. RPS27A+UBE2M complex activates ZNF511 [SIGNOR; PMID 34199813]
26. RPS27A+UBE2N complex activates ZNF511 [SIGNOR; PMID 34199813]
27. RPS27A+UBE2NL complex activates ZNF511 [SIGNOR; PMID 34199813]
28. RPS27A+UBE2Q1 complex activates ZNF511 [SIGNOR; PMID 34199813]
29. RPS27A+UBE2Q2 complex activates ZNF511 [SIGNOR; PMID 34199813]
30. RPS27A+UBE2R2 complex activates ZNF511 [SIGNOR; PMID 34199813]
31. RPS27A+UBE2S complex activates ZNF511 [SIGNOR; PMID 34199813]
32. RPS27A+UBE2T complex activates ZNF511 [SIGNOR; PMID 34199813]
33. RPS27A+UBE2U complex activates ZNF511 [SIGNOR; PMID 34199813]
34. RPS27A+UBE2V1 complex activates ZNF511 [SIGNOR; PMID 34199813]
35. RPS27A+UBE2V2 complex activates ZNF511 [SIGNOR; PMID 34199813]
36. RPS27A+UBE2W complex activates ZNF511 [SIGNOR; PMID 34199813]
37. RPS27A+UBE2Z complex activates ZNF511 [SIGNOR; PMID 34199813]
38. UBA52+UBE2A complex activates ZNF511 [SIGNOR; PMID 34199813]
39. UBA52+UBE2B complex activates ZNF511 [SIGNOR; PMID 34199813]
40. UBA52+UBE2C complex activates ZNF511 [SIGNOR; PMID 34199813]
41. UBA52+UBE2D1 complex activates ZNF511 [SIGNOR; PMID 34199813]
42. UBA52+UBE2D2 complex activates ZNF511 [SIGNOR; PMID 34199813]
43. UBA52+UBE2D3 complex activates ZNF511 [SIGNOR; PMID 34199813]
44. UBA52+UBE2D4 complex activates ZNF511 [SIGNOR; PMID 34199813]
45. UBA52+UBE2E1 complex activates ZNF511 [SIGNOR; PMID 34199813]
46. UBA52+UBE2E2 complex activates ZNF511 [SIGNOR; PMID 34199813]
47. UBA52+UBE2E3 complex activates ZNF511 [SIGNOR; PMID 34199813]
48. UBA52+UBE2G1 complex activates ZNF511 [SIGNOR; PMID 34199813]
49. UBA52+UBE2G2 complex activates ZNF511 [SIGNOR; PMID 34199813]
50. UBA52+UBE2H complex activates ZNF511 [SIGNOR; PMID 34199813]
51. UBA52+UBE2I complex activates ZNF511 [SIGNOR; PMID 34199813]
52. UBA52+UBE2J1 complex activates ZNF511 [SIGNOR; PMID 34199813]
53. UBA52+UBE2J2 complex activates ZNF511 [SIGNOR; PMID 34199813]
54. UBA52+UBE2K complex activates ZNF511 [SIGNOR; PMID 34199813]
55. UBA52+UBE2L3 complex activates ZNF511 [SIGNOR; PMID 34199813]
56. UBA52+UBE2L5 complex activates ZNF511 [SIGNOR; PMID 34199813]
57. UBA52+UBE2L6 complex activates ZNF511 [SIGNOR; PMID 34199813]
58. UBA52+UBE2M complex activates ZNF511 [SIGNOR; PMID 34199813]
59. UBA52+UBE2N complex activates ZNF511 [SIGNOR; PMID 34199813]
60. UBA52+UBE2NL complex activates ZNF511 [SIGNOR; PMID 34199813]
61. UBA52+UBE2Q1 complex activates ZNF511 [SIGNOR; PMID 34199813]
62. UBA52+UBE2Q2 complex activates ZNF511 [SIGNOR; PMID 34199813]
63. UBA52+UBE2R2 complex activates ZNF511 [SIGNOR; PMID 34199813]
64. UBA52+UBE2S complex activates ZNF511 [SIGNOR; PMID 34199813]
65. UBA52+UBE2T complex activates ZNF511 [SIGNOR; PMID 34199813]
66. UBA52+UBE2U complex activates ZNF511 [SIGNOR; PMID 34199813]
67. UBA52+UBE2V1 complex activates ZNF511 [SIGNOR; PMID 34199813]
68. UBA52+UBE2V2 complex activates ZNF511 [SIGNOR; PMID 34199813]
69. UBA52+UBE2W complex activates ZNF511 [SIGNOR; PMID 34199813]
70. UBA52+UBE2Z complex activates ZNF511 [SIGNOR; PMID 34199813]
71. UBB+UBE2A complex activates ZNF511 [SIGNOR; PMID 34199813]
72. UBB+UBE2B complex activates ZNF511 [SIGNOR; PMID 34199813]
73. UBB+UBE2C complex activates ZNF511 [SIGNOR; PMID 34199813]
74. UBB+UBE2D1 complex activates ZNF511 [SIGNOR; PMID 34199813]
75. UBB+UBE2D2 complex activates ZNF511 [SIGNOR; PMID 34199813]
76. UBB+UBE2D3 complex activates ZNF511 [SIGNOR; PMID 34199813]
77. UBB+UBE2D4 complex activates ZNF511 [SIGNOR; PMID 34199813]
78. UBB+UBE2E1 complex activates ZNF511 [SIGNOR; PMID 34199813]
79. UBB+UBE2E2 complex activates ZNF511 [SIGNOR; PMID 34199813]
80. UBB+UBE2E3 complex activates ZNF511 [SIGNOR; PMID 34199813]
81. UBB+UBE2G1 complex activates ZNF511 [SIGNOR; PMID 34199813]
82. UBB+UBE2G2 complex activates ZNF511 [SIGNOR; PMID 34199813]
83. UBB+UBE2H complex activates ZNF511 [SIGNOR; PMID 34199813]
84. UBB+UBE2I complex activates ZNF511 [SIGNOR; PMID 34199813]
85. UBB+UBE2J1 complex activates ZNF511 [SIGNOR; PMID 34199813]
86. UBB+UBE2J2 complex activates ZNF511 [SIGNOR; PMID 34199813]
87. UBB+UBE2K complex activates ZNF511 [SIGNOR; PMID 34199813]
88. UBB+UBE2L3 complex activates ZNF511 [SIGNOR; PMID 34199813]
89. UBB+UBE2L5 complex activates ZNF511 [SIGNOR; PMID 34199813]
90. UBB+UBE2L6 complex activates ZNF511 [SIGNOR; PMID 34199813]
91. UBB+UBE2M complex activates ZNF511 [SIGNOR; PMID 34199813]
92. UBB+UBE2N complex activates ZNF511 [SIGNOR; PMID 34199813]
93. UBB+UBE2NL complex activates ZNF511 [SIGNOR; PMID 34199813]
94. UBB+UBE2Q1 complex activates ZNF511 [SIGNOR; PMID 34199813]
95. UBB+UBE2Q2 complex activates ZNF511 [SIGNOR; PMID 34199813]
96. UBB+UBE2R2 complex activates ZNF511 [SIGNOR; PMID 34199813]
97. UBB+UBE2S complex activates ZNF511 [SIGNOR; PMID 34199813]
98. UBB+UBE2T complex activates ZNF511 [SIGNOR; PMID 34199813]
99. UBB+UBE2U complex activates ZNF511 [SIGNOR; PMID 34199813]
100. UBB+UBE2V1 complex activates ZNF511 [SIGNOR; PMID 34199813]
101. UBB+UBE2V2 complex activates ZNF511 [SIGNOR; PMID 34199813]
102. UBB+UBE2W complex activates ZNF511 [SIGNOR; PMID 34199813]
103. UBB+UBE2Z complex activates ZNF511 [SIGNOR; PMID 34199813]
104. UBC+UBE2A complex activates ZNF511 [SIGNOR; PMID 34199813]
105. UBC+UBE2B complex activates ZNF511 [SIGNOR; PMID 34199813]
106. UBC+UBE2C complex activates ZNF511 [SIGNOR; PMID 34199813]
107. UBC+UBE2D1 complex activates ZNF511 [SIGNOR; PMID 34199813]
108. UBC+UBE2D2 complex activates ZNF511 [SIGNOR; PMID 34199813]
109. UBC+UBE2D3 complex activates ZNF511 [SIGNOR; PMID 34199813]
110. UBC+UBE2D4 complex activates ZNF511 [SIGNOR; PMID 34199813]
111. UBC+UBE2E1 complex activates ZNF511 [SIGNOR; PMID 34199813]
112. UBC+UBE2E2 complex activates ZNF511 [SIGNOR; PMID 34199813]
113. UBC+UBE2E3 complex activates ZNF511 [SIGNOR; PMID 34199813]
114. UBC+UBE2G1 complex activates ZNF511 [SIGNOR; PMID 34199813]
115. UBC+UBE2G2 complex activates ZNF511 [SIGNOR; PMID 34199813]
116. UBC+UBE2H complex activates ZNF511 [SIGNOR; PMID 34199813]
117. UBC+UBE2I complex activates ZNF511 [SIGNOR; PMID 34199813]
118. UBC+UBE2J1 complex activates ZNF511 [SIGNOR; PMID 34199813]
119. UBC+UBE2J2 complex activates ZNF511 [SIGNOR; PMID 34199813]
120. UBC+UBE2K complex activates ZNF511 [SIGNOR; PMID 34199813]
121. UBC+UBE2L3 complex activates ZNF511 [SIGNOR; PMID 34199813]
122. UBC+UBE2L5 complex activates ZNF511 [SIGNOR; PMID 34199813]
123. UBC+UBE2L6 complex activates ZNF511 [SIGNOR; PMID 34199813]
124. UBC+UBE2M complex activates ZNF511 [SIGNOR; PMID 34199813]
125. UBC+UBE2N complex activates ZNF511 [SIGNOR; PMID 34199813]
126. UBC+UBE2NL complex activates ZNF511 [SIGNOR; PMID 34199813]
127. UBC+UBE2Q1 complex activates ZNF511 [SIGNOR; PMID 34199813]
128. UBC+UBE2Q2 complex activates ZNF511 [SIGNOR; PMID 34199813]
129. UBC+UBE2R2 complex activates ZNF511 [SIGNOR; PMID 34199813]
130. UBC+UBE2S complex activates ZNF511 [SIGNOR; PMID 34199813]
131. UBC+UBE2T complex activates ZNF511 [SIGNOR; PMID 34199813]
132. UBC+UBE2U complex activates ZNF511 [SIGNOR; PMID 34199813]
133. UBC+UBE2V1 complex activates ZNF511 [SIGNOR; PMID 34199813]
134. UBC+UBE2V2 complex activates ZNF511 [SIGNOR; PMID 34199813]
135. UBC+UBE2W complex activates ZNF511 [SIGNOR; PMID 34199813]
136. UBC+UBE2Z complex activates ZNF511 [SIGNOR; PMID 34199813]
137. Binding partners, no direction known: ISL1 [HuRI, IntAct; PMID 25416956, 31515488, 32296183]; LMO1 [HuRI, IntAct; PMID 32296183]; TMCO6 [HINT, HuRI, IntAct; PMID 33961781, 32296183]

Intercellular roles and location: intracellular, transmembrane